Text mining of the figure suggests these Homo sapiens genes: IGF1, PTEN, SH3BP4, TSC2, TSC1, RHEB

Caption: SH3BP4 is a potential tumor suppressor functioning in the amino acid-mTORC1 pathway. SH3BP4 gene is deleted at a high frequency in many tumors from patients. SH3BP4 might play a similar role in the amino acid-mTORC1 pathway as that played by PTEN in the insulin/IGF1-mTORC1 pathway as a tumor suppressor.
Paper: dRAGging Amino Acid-mTORC1 Signaling by SH3BP4. Young-Mi Kim, et al. Mol Cells. 2013 Jan 31;35(1):1-6. PMC3887856, F3
Pathway figure: SH3BP4 is a potential tumor suppressor functioning in the amino acid-mTORC1 pathway
